RNF5 (ring finger protein 5)
Signalling relations curated in SPIKE. Organism: Homo sapiens.

- Interacts with: DERL1 (Y2H) [PMID 17145710]; CFTR (Y2H) [PMID 17145710]; UBE2E1 (Y2H) [PMID 14667819, 17145710]; UBE2D3 (IP) [PMID 14667819, 16189514]; UBE2D2 (Y2H) [PMID 14667819, 17145710]; PXN (Y2H) [PMID 17145710]; UBE2E3 (IP) [PMID 14667819, 16713569]; UBE2J1 (Y2H) [PMID 17145710]; FHOD1 (Y2H) [PMID 14667819, 17145710]; ABHD16A (IP) [PMID 14667819, 16189514]